Pyridoxal 5'-phosphate salvage in Yersinia pestis bv. Antiqua (strain Angola)

Class: Cofactor metabolism

Sub-pathway: pyridoxal 5'-phosphate from pyridoxamine 5'-phosphate
Step 1 of 1: Pyridoxine/pyridoxamine 5'-phosphate oxidase, gene pdxH (YpAngola_A2555), UniProt A9QZ96, EC 1.4.3.5
  pyridoxamine 5'-phosphate + O2 + H2O = pyridoxal 5'-phosphate + H2O2 + NH4(+) [RHEA:15817]
  pyridoxine 5'-phosphate + O2 = pyridoxal 5'-phosphate + H2O2 [RHEA:15149]
  Cofactors: FMN
  Evidence for the pathway: by sequence model

Sub-pathway: pyridoxal 5'-phosphate from pyridoxine 5'-phosphate
Step 1 of 1: Pyridoxine/pyridoxamine 5'-phosphate oxidase, gene pdxH (YpAngola_A2555), UniProt A9QZ96, EC 1.4.3.5
  pyridoxamine 5'-phosphate + O2 + H2O = pyridoxal 5'-phosphate + H2O2 + NH4(+) [RHEA:15817]
  pyridoxine 5'-phosphate + O2 = pyridoxal 5'-phosphate + H2O2 [RHEA:15149]
  Cofactors: FMN
  Function: Catalyzes the oxidation of either pyridoxine 5'-phosphate (PNP) or pyridoxamine 5'-phosphate (PMP) into pyridoxal 5'-phosphate (PLP).
  Evidence for the pathway: by sequence model
